# Deoxyschizandrin
KEGG compound C16951

Properties
  Formula: C24H32O6
  Exact mass: 416.2199
  Mol weight: 416.51

Cross-references
  CAS: 61281-38-7
  PubChem: 96023438
  KNApSAcK: C00041495
  NIKKAJI: J815.751K
